Organism: Homo sapiens

Regulation collected from pathway and interaction resources:
- TNFRSF1A (Tumor necrosis factor receptor superfamily member 1A) activates [this gene product] [BioGRID, CancerCellMap, Cui2007, DIP, HINT, HPRD, InnateDB, IntAct, Lit-BM-17, NetPath, SPIKE, Wang; PMID 11002422, 18621737, 18724939, 25388546, 28817177, 12887920, 7538908, 10356400, 10795740, 12721308, 15115707, 16611992, 18022363, 19524513, 19781631, 22817896, 33961781, 8612133, 15357952, 23815148, 15258597, 16115877, 16968706, 18450452, 18939944, 18949366, 19773432, 19815541, 20448643, 20825417, 21113135, 21331078, 21737329, 22179575, 22733818, 22848449, 24098568, 24130170, 24758719, 25681446, 26802121, 27321185, 27552911, 8985253, 10744744, 10755617, 20547836, 21119000, 21741934, 18329793]
- [this gene product] ([this gene product]) activates [this gene product] [CancerCellMap, HINT, HPRD, HuRI, IntAct, NetPath, PhosphoSite, SIGNOR, iPTMnet; PMID 15175328, 14743216, 15001576, 22817896, 23473668, 24900635, 26854747, 27045108, 28151659, 29485864, 29681455, 30423296, 31000154, 31013427, 31101885, 31223438, 34851543, 36371441, 38159286, 25416956, 32296183, 10339433, 10744744, 10755617, 11116146, 11369754, 12887920, 14585994, 19524512, 20203691, 20448643, 21119000, 21525013, 18408713, 25801023, 33469115, 34965934]
- FADD (FAS-associated death domain protein) activates [this gene product] [BioGRID, Cui2007, HINT, HPRD, HuRI, InnateDB, IntAct, Lit-BM-17, NetPath, SIGNOR, SPIKE, Wang; PMID 32024820, 11464215, 11854271, 16227629, 16585540, 19524513, 21183682, 21458669, 21525013, 21737329, 30561431, 32707033, 33961781, 37085671, 11002422, 32296183, 19373245, 21052097, 21620750, 22848449, 22864571, 23972990, 24098568, 24577083, 26186194, 26733177, 26865630, 26972597, 27560715, 12887920, 19524512, 20203691, 21741934, 22890322, 18485876]
- CASP8 (Caspase-8) inhibits [this gene product] [ACSN, BioGRID, CancerCellMap, Cui2007, HINT, HPRD, HPRD-phos, InnateDB, IntAct, KEGG, NetPath, SIGNOR, SPIKE, Wang; PMID 10521396, 19935698, 20125124, 24147007, 34389694, 11002422, 12887920, 11002417, 12884866, 17047155, 18485876, 18570872, 19060883, 19524512, 19524513, 21419663, 21458669, 21525013, 21737329, 22173242, 22274400, 22421964, 23955153, 25911380, 32707033, 12215447, 20203691, 21741934, 10469655, 11042193, 12842894, 8657102, 17145710]
- TRAF2 (TNF receptor-associated factor 2) activates [this gene product] [CancerCellMap, Cui2007, HINT, HPRD, HuRI, InnateDB, IntAct, Lit-BM-17, NetPath, SIGNOR, SPIKE, Wang; PMID 15258597, 10795740, 11479302, 16291755, 16603398, 20577214, 21810480, 23007157, 30561431, 8612133, 8702708, 9020361, 25416956, 32296183, 11181075, 19815541, 21282461, 23972990, 24434549, 24735611, 25716317, 25882049, 12887920, 20203691, 20448643, 21119000, 21741934, 15175328, 18621737, 21232017, 9712898, 18981220, 16713569]
- RIPK3 (Receptor-interacting serine/threonine-protein kinase 3) activates or inhibits [this gene product] [BioGRID, CancerCellMap, HINT, HPRD, InnateDB, IntAct, KEGG, Macrophage, NetPath, SPIKE, Wang; PMID 26319693, 10339433, 11734559, 19524512, 19524513, 22265413, 22265414, 22817896, 26559832, 29681455, 34917906, 37085671, 37089942, 21903422, 11585904]
- BIRC2 (Baculoviral IAP repeat-containing protein 2) activates (majority of sources) or inhibits [this gene product] [ACSN, HINT, InnateDB, IntAct, KEGG, NetPath, SIGNOR, SPIKE, Wang; PMID 18570872, 18621737, 19854138, 21113135, 21931591, 27197231, 30561431, 34839354, 15147886, 12887920, 20547836, 16603398, 19284370]
- TNF (Tumor necrosis factor) acts on [this gene product] [CellTalkDB, HINT, InnateDB, REACH, Reactome, SPIKE, Sparser, Wang; PMID 12887920, 21620750, 22028622, 22099304, 23104095, 23955153, 25911380, 28506461, 28842570, 30988283, 33469115, 17145710]
- BIRC3 (Baculoviral IAP repeat-containing protein 3) activates (majority of sources) or inhibits [this gene product] [ACSN, BioGRID, HINT, InnateDB, IntAct, SIGNOR, SPIKE, Wang; PMID 18570872, 18621737, 33526051, 16547522, 21113135, 21931591, 34839354, 15147886, 16603398, 19284370]
- TICAM1 (TIR domain-containing adapter molecule 1) activates [this gene product] [HPRD, InnateDB, Macrophage, SIGNOR, SPIKE, Wang; PMID 15064760, 15814722, 16281057, 17982077, 18450748, 19734906, 20200155, 14739303, 20404851, 16410796]
- TRADD (Tumor necrosis factor receptor type 1-associated DEATH domain protein) activates [this gene product] [Cui2007, DIP, DOMINO, HINT, HPRD, InnateDB, KEGG, Lit-BM-17, NetPath, SIGNOR, SPIKE, Wang; PMID 8612133, 16603398, 30561431, 21724995, 24735611, 12887920, 20203691, 21119000, 21741934]
- TNFAIP3 (Tumor necrosis factor alpha-induced protein 3) inhibits [this gene product] [ACSN, CancerCellMap, HINT, HPRD, InnateDB, KEGG-MEDICUS, NetPath, SIGNOR, SPIKE, Wang; PMID 19131965, 15258597, 17703191, 18246070, 22585859, 30561431, 20448643]
- MAPKAPK2 (MAP kinase-activated protein kinase 2) acts on [this gene product] [PhosphoSite, REACH, RLIMS-P, Sparser; PMID 28506461, 29452637, 29471568, 29642005, 31519887, 34307691]
- CHUK (Inhibitor of nuclear factor kappa-B kinase subunit alpha) inhibits [this gene product] [InnateDB, REACH, SIGNOR; PMID 18949366, 24323043, 30988283, 32381104, 26516792]
- MAP3K7 (Mitogen-activated protein kinase kinase kinase 7) acts on [this gene product] [InnateDB, REACH, Sparser, Wang; PMID 18570872, 28842570, 29955050, 31766571, 32381104]
- CASP10 (Caspase-10) inhibits [this gene product] [HINT, InnateDB, NetPath, SPIKE, Wang; PMID 11002417, 12884866, 12887920, 16186808]
- CASP2 (Caspase-2) activates [this gene product] [ACSN, SPIKE, Wang; PMID 10521396, 19935698, 20125124, 15590671]
- CFLAR (CASP8 and FADD-like apoptosis regulator) inhibits [this gene product] [HINT, HPRD, InnateDB, NetPath, Wang; PMID 11002417, 17047155, 10837247, 12887920]
- HSP90AA1 (Heat shock protein HSP 90-alpha) activates [this gene product] [ACSN, CancerCellMap, HPRD, KEGG, NetPath, SPIKE, Wang; PMID 12441346, 10744744, 14743216, 17145710]
- MAP3K3 (Mitogen-activated protein kinase kinase kinase 3) acts on [this gene product] [Cui2007, HPRD, InnateDB, NetPath, PhosphoPoint, SPIKE, Wang; PMID 11429546, 14585994, 15047705, 15572679]
- SQSTM1 (Sequestosome-1) activates [this gene product] [BioGRID, HINT, HPRD, InnateDB, KEGG, Wang; PMID 26416459, 10356400, 19850933, 32707033]
- TAB2 (TGF-beta-activated kinase 1 and MAP3K7-binding protein 2) acts on [this gene product] [HINT, InnateDB, NetPath, REACH, Wang; PMID 15327770, 16603398, 28842570, 34990405]
- TAX1BP1 (Tax1-binding protein 1) acts on [this gene product] [ACSN, HINT, HPRD, InnateDB; PMID 19131965, 17703191, 18239685, 18246070]
- TBK1 (Serine/threonine-protein kinase TBK1) inhibits [this gene product] [REACH, SIGNOR, Sparser; PMID 28842570, 30146158, 30467385, 34326766]
- UBC (Polyubiquitin-C) acts on [this gene product] [BioGRID, DIP, HINT, Reactome; PMID 25423073, 20577214, 21113135, 22179575]
- FAS (Tumor necrosis factor receptor superfamily member 6) activates [this gene product] [Cui2007, DIP, HINT, HPRD, SIGNOR, SPIKE, Wang; PMID 7538908, 9740801, 17145710]
- HSP90AB1 (Heat shock protein HSP 90-beta) acts on [this gene product] [ACSN, HINT, Lit-BM-17, SPIKE; PMID 12441346, 14743216, 22939624]
- RNF216 (E3 ubiquitin-protein ligase RNF216) inhibits [this gene product] [HPRD, Lit-BM-17, SIGNOR; PMID 11854271, 16968706, 27995769]
- CRADD (Death domain-containing protein CRADD) activates [this gene product] [BioGRID, CancerCellMap, Cui2007, HINT, HPRD, NetPath, SPIKE, Wang; PMID 9044836, 8985253]
- CYLD (Ubiquitin carboxyl-terminal hydrolase CYLD) activates (majority of sources) or inhibits [this gene product] [ACSN, BioGRID, KEGG, Wang; PMID 19131965, 17981138]
- ITCH (E3 ubiquitin-protein ligase Itchy homolog) acts on [this gene product] [ACSN, HPRD, InnateDB; PMID 19131965, 18246070]
- MAP3K14 (Mitogen-activated protein kinase kinase kinase 14) acts on [this gene product] [BioGRID, CancerCellMap, HPRD, InnateDB, NetPath, PhosphoPoint; PMID 11116146, 15047705]
- PIDD1 (PIDD1 alternative open reading frame protein) activates [this gene product] [SPIKE, Wang; PMID 16360037, 17159900]
- PIDD1 (p53-induced death domain-containing protein 1) activates [this gene product] [SPIKE, Wang; PMID 16360037, 17159900]
- PTK2 (Focal adhesion kinase 1) acts on [this gene product] [HPRD, NetPath, PhosphoPoint, SPIKE, Wang; PMID 15121855, 12748169]
- CASP8 complex inhibits [this gene product] [SIGNOR; PMID 10521396]
- CD14 (Monocyte differentiation antigen CD14) acts on [this gene product] [CellTalkDB, Reactome; PMID 32196115]
- EGFR (Epidermal growth factor receptor) acts on [this gene product] [CancerCellMap, HPRD, NetPath, PhosphoPoint, SPIKE, Wang; PMID 11116146]
- JAK1 (Tyrosine-protein kinase JAK1) activates [this gene product] [SIGNOR; PMID 36329033]
- LTA (Lymphotoxin-alpha) acts on [this gene product] [CellTalkDB; PMID 32103204]
- MIB2 (E3 ubiquitin-protein ligase MIB2) inhibits [this gene product] [SIGNOR; PMID 29642005]
- MIR155HG (HSPA8-interacting micropeptide miPEP155) inhibits [this gene product] [SPIKE; PMID 17911593]
- OTUD7A (OTU domain-containing protein 7A) inhibits [this gene product] [SIGNOR; PMID 18178551]
- OTUD7B (OTU domain-containing protein 7B) inhibits [this gene product] [SIGNOR; PMID 18178551]
- RFFL (E3 ubiquitin-protein ligase rififylin) inhibits [this gene product] [SIGNOR, Wang; PMID 18450452]
- RNF11 (RING finger protein 11) inhibits [this gene product] [ACSN, HPRD, Wang; PMID 19131965]
- RPS27A (Ubiquitin-ribosomal protein eS31 fusion protein) acts on [this gene product] [DIP, Reactome; PMID 20577214]
- TNFRSF10A (Tumor necrosis factor receptor superfamily member 10A) activates [this gene product] [HPRD, SPIKE, Wang; PMID 9430227]
- TNFRSF10B (Tumor necrosis factor receptor superfamily member 10B) activates [this gene product] [HPRD, KEGG, SPIKE, Wang; PMID 9430227]
- TNFSF10 (Tumor necrosis factor ligand superfamily member 10) acts on [this gene product] [CellTalkDB, Wang; PMID 32103204]
- UBA52 (Ubiquitin-ribosomal protein eL40 fusion protein) acts on [this gene product] [DIP, Reactome; PMID 20577214]
- UBB (Polyubiquitin-B) acts on [this gene product] [DIP, Reactome; PMID 20577214]
- ULK1 (Serine/threonine-protein kinase ULK1) acts on [this gene product] [PhosphoSite, REACH; PMID 32944633]
- Signalling regulators without a cited paper, each activates [this gene product]: EIF2AK1, EIF2AK2, ERBIN, RALA, RRAS, RRAS2, SLC25A32, SLC39A3, TMPO, USP16, USP21 [KEGG]; RBCK1+RNF31+SHARPIN, RNF31 [KEGG-MEDICUS]
- Signalling regulators without a cited paper, each inhibits [this gene product]: OTULIN [KEGG-MEDICUS]; S100B [Wang]
- Transcription factors without a cited paper, each regulates transcription of [this gene product]: STAT1 [KEGG, PAZAR, DoRothEA confidence A]
- hsa-miR-155* targets the mRNA of [this gene product] [ncRDeathDB; PMID 20550618]
- hsa-miR-155-5p targets the mRNA of [this gene product] [ncRDeathDB; PMID 20550618]
- hsa-miR-500;hsa-miR-500*;hsa-miR-500a* targets the mRNA of [this gene product] [ncRDeathDB; PMID 25595906]
- hsa-miR-500;hsa-miR-500a targets the mRNA of [this gene product] [ncRDeathDB; PMID 25595906]
- hsa-miR-500b-3p targets the mRNA of [this gene product] [ncRDeathDB; PMID 25595906]
- hsa-miR-500b-5p targets the mRNA of [this gene product] [ncRDeathDB; PMID 25595906]
- Phosphorylation at Ser14 by [this gene product] [PhosphoSite, SIGNOR; PMID 18408713]
- Phosphorylation at Ser15 by [this gene product] [PhosphoSite, RLIMS-P, SIGNOR; PMID 27383048, 18408713]
- Phosphorylation at Ser20 by [this gene product] [PhosphoSite, SIGNOR; PMID 18408713]
- Phosphorylation at Ser161 by [this gene product] [PhosphoSite, RLIMS-P, SIGNOR; PMID 28176780, 18408713]
- Phosphorylation at Ser166 by [this gene product] [PhosphoSite, SIGNOR; PMID 18408713]
- Phosphorylation at Thr189 by TBK1 [REACH, SIGNOR, Sparser; PMID 30146158, 30467385, 34326766]
- Phosphorylation at Ser262 by ULK1 [PhosphoSite]
- Phosphorylation at Ser291 by ULK1 [PhosphoSite]
- Phosphorylation at Ser296 by ULK1 [PhosphoSite]
- Phosphorylation at Ser320 by MAPKAPK2 [PhosphoSite, REACH, RLIMS-P, Sparser; PMID 28506461, 29452637, 29471568, 29642005, 31519887, 34307691]; ULK1 [PhosphoSite]
- Cleavage at Asp324 by CASP8 [HPRD, SIGNOR; PMID 10521396, 12215447]
- Phosphorylation at Ser333 by ULK1 [PhosphoSite]
- Phosphorylation at Ser335 by ULK1 [PhosphoSite]
- Phosphorylation at Thr337 by ULK1 [PhosphoSite]
- Phosphorylation at Ser345 by ULK1 [PhosphoSite]
- Phosphorylation at Ser346 by ULK1 [PhosphoSite]
- Phosphorylation at Ser357 by ULK1 [PhosphoSite, REACH; PMID 32944633]
- Polyubiquitination at Lys377 by MIB2 [SIGNOR; PMID 29642005]
- Ubiquitination at Lys377 by TRAF2 [SIGNOR; PMID 18621737, 21232017, 8702708, 9712898]; BIRC3 [SIGNOR; PMID 16603398, 18570872, 18621737]; MIB2 [SIGNOR; PMID 29642005]
- Phosphorylation at Tyr384 by JAK1 [SIGNOR; PMID 36329033]
- Phosphorylation at Ser389 by ULK1 [PhosphoSite]
- Polyubiquitination at Lys634 by MIB2 [SIGNOR; PMID 29642005]
- Binding partners, no direction known: CCDC50 [HPRD, InnateDB; PMID 1802935, 18029035]; CDC42BPB [SPIKE; PMID 20936779]; DAXX [Cui2007, Wang]; DFFA [Cui2007, Wang]; DIABLO [Cui2007, Wang]; MAVS [HINT, InnateDB; PMID 18207245, 21419663]; PRKCI [InnateDB, Wang; PMID 10356400]; PRKCZ [InnateDB, Wang; PMID 10356400]; TNFRSF1B [Cui2007, Wang]; UBE2N [HINT, InnateDB; PMID 16547522, 18029035, 18570872, 19734906]; ZBP1 [HINT, InnateDB, KEGG, Wang; PMID 18941233, 19590578, 22817896]

Intercellular roles and location: intracellular, plasma membrane, receptor
SIGNOR pathways: COVID-19 Causal Network; Death Receptor Signaling; Inflammosome Activation; Innate Immune Response; Macrophage polarization; Mitochondrial Control of Apoptosis; Multiple sclerosis; NF-KB Canonical; SAPK/JNK Signaling; SARS-CoV INFLAMMATORY RESPONSE; SARS-CoV INNATE RESPONSE TO dsRNA; TNF-alpha Signaling
NetPath pathways: Epidermal growth factor receptor (EGFR); TNF-related weak inducer of apoptosis (TWEAK); Tumor necrosis factor (TNF) alpha

Target: RIPK1
Identifier: Q13546
Protein name: Receptor-interacting serine/threonine-protein kinase 1